Reaction: dimethylallyl phosphate = isopentenyl phosphate
Mass and charge balanced.
Compounds:
- dimethylallyl phosphate (MNXM101100; chebi:88052), C5H9O4P, charge -2, SMILES CC(C)=CCOP(=O)([O-])[O-]
- isopentenyl phosphate (MNXM11919; chebi:65078), C5H9O4P, charge -2, SMILES C=C(C)CCOP(=O)([O-])[O-]

The same reaction in each source database:
- ModelSEED: Isopentenyl phosphate = DMAP

Names: Isopentenyl phosphate isomerase; isopentenyl-diphosphate Delta-isomerase
EC numbers: 5.3.3.2 (isopentenyl-diphosphate Delta-isomerase)
Source identifiers: ModelSEED rxn13773
MetaNetX MNXR137709
